Compound: Diethylstilbestrol
KEGG compound C07620
Also called: DES

Properties
* Formula: C18H20O2
* Exact mass: 268.1463
* Mol weight: 268.35

Classification
* Prodrugs [br08324.html]

Comment
* Same as: D00577

Cross-references
* CAS: 56-53-1
* PubChem: 9822
* ChEBI: 41922
* PDB-CCD: DES[PDBj]
* J-GLOBAL: J2.801K
